Caption: Influenza A viruses are enveloped, negative strand RNA viruses belonging to the Orthomyxoviridae family. Their genome consists of eight single-stranded RNA segments encoding 11 or 12 proteins: the receptor-binding haemagglutinin (HA); the sialic acid-destroying enzyme neuraminidase (NA), the ion channel M2, the matrix protein M1; the nucleoprotein (NP); the polymerase acidic protein (PA), polymerase basic proteins 1 and 2 (PB1, PB2) and the pro-apoptotic protein polymerase basic 1 (PB1)-F2; the nuclear export protein (NEP; also known as NS2) and the host antiviral response antagonist non-structural protein 1 (NS1); the newly identified N40 protein, which is expressed from the PB1 segment and has an unknown function []. Within the virion, each of the eight RNA segments forms a viral ribonucleoprotein (RNP) complex: in particular, viral RNA is wrapped around NP, and this structure is in turn bound to the viral polymerase complex, to constitute the viral nucleocapsid. In the initial stages of influenza A virus replication, the viral HA binds to host cell receptors that contain terminal α-2,6-linked or α-2,3-linked sialic acid (α-2,6-SA or α-2,3-SA) moieties, and the virus enters the cell by receptor-mediated endocytosis. Cleavage of HA by cellular proteases is required to expose the HA peptide that is responsible for the fusion between the viral envelope and the endosomal membrane. Acidification of the late endocytic vesicles allows the viral HA to undergo a conformational rearrangement that produces a fusogenic protein. The H+ ions in the acidic endosome are pumped, via the viral M2 ion channel, into the virus structure allowing the virus uncoating and the release of RNP complexes into the cytoplasm. The viral RNA is then imported in an ATP-dependent manner into the cell nucleus for transcription of genomic and messenger RNAs which are transported to the cytosol for translation. Viral HA, NA and M2 are synthesized in the Endoplasmic Reticulum, transported by the trans-Golgi secretory pathway and the mature proteins are inserted in the plasma membrane. New viral RNA is encased in the nucleocapsidic proteins and, together with matrix protein, is transported to cell surface where HA and NA will be incorporated. Progeny virions are then released from cells by budding
Paper: Infectious Agents and Neurodegeneration. Giovanna De Chiara, et al. Mol Neurobiol. 2012 Dec;46(3):614-638. PMC3496540, F5
Pathway figure: Influenza A viruses are enveloped, negative strand RNA viruses belonging to the Orthomyxoviridae family
